The Virulence-associated Protein (plasmid) (VapA/B) Family (TC 1.A.150)

Transporter Classification Database family. Class 1: Channels/Pores; subclass 1.A: α-Type Channels.

The Virulence-associated Protein A/B (VapA/B) Family Pathogenic Rhodococcus (Pathogenic Rhodococcus equi releases the virulence-associated protein A (VapA) within macrophage phagosomes (Nehls et al. 2024). VapA permeabilizes phagosome and lysosome membranes and reduces acidification of both compartments. VapA interacts with model membranes in four steps: (i) binding with a change of mechanical properties, (ii) formation of specific membrane domains, (iii) permeabilization within the domains, and (iv) pH-specific transformation of domains. VapA binds to membranes in one step at pH 6.5 and in two steps at pH 4.5 and decreases membrane fluidity. VapA increased the surface heterogeneity of liquid disordered domains. Furthermore, VapA led to the formation of a new microstructured domain type and, at pH 4.5, to the formation of 5 nm high domains. VapA binding, its integration and lipid domain formation depended on lipid composition, pH, protein concentration and lateral membrane pressure. VapA-mediated permeabilization is clearly distinct from that caused by classical microbial pore formers and contributes to the multiplication of Rhodococcus equi in phagosome (Nehls et al. 2024).